Pathway: glycine biosynthesis
Organism: Neisseria gonorrhoeae (strain ATCC 700825 / FA 1090)

Class: Amino-acid biosynthesis

Sub-pathway: glycine from L-serine
Step 1 of 1: Serine hydroxymethyltransferase, gene glyA (NGO_0866), UniProt Q5F8C0, EC 2.1.2.1
  (6R)-5,10-methylene-5,6,7,8-tetrahydrofolate + glycine + H2O = (6S)-5,6,7,8-tetrahydrofolate + L-serine [RHEA:15481]
  Cofactors: pyridoxal 5'-phosphate
  Location: Cytoplasm
  Function: Catalyzes the reversible interconversion of serine and glycine with tetrahydrofolate (THF) serving as the one-carbon carrier. This reaction serves as the major source of one-carbon groups required for the biosynthesis of purines, thymidylate, methionine, and other important biomolecules. Also exhibits THF-independent aldolase activity toward beta-hydroxyamino acids, producing glycine and aldehydes, via a retro-aldol mechanism.
  Evidence for the pathway: by sequence model
